Pathway: geranyl diphosphate biosynthesis
Organism: Picosynechococcus sp. (strain ATCC 27264 / PCC 7002 / PR-6) (Agmenellum quadruplicatum)

Class: Isoprenoid biosynthesis

Sub-pathway: geranyl diphosphate from dimethylallyl diphosphate and isopentenyl diphosphate
Step 1 of 1: Geranylgeranyl pyrophosphate synthase, gene crtE (SYNPCC7002_A1085), UniProt B1XJV9, EC 2.5.1.29, 2.5.1.1, 2.5.1.10
  isopentenyl diphosphate + dimethylallyl diphosphate => (2E)-geranyl diphosphate + diphosphate [RHEA:22408] PMID:32523588
  isopentenyl diphosphate + (2E)-geranyl diphosphate => (2E,6E)-farnesyl diphosphate + diphosphate [RHEA:19361] PMID:32523588
  isopentenyl diphosphate + (2E,6E)-farnesyl diphosphate => (2E,6E,10E)-geranylgeranyl diphosphate + diphosphate [RHEA:17653] PMID:32523588
  Cofactors: Mg(2+)
  Function: Catalyzes the sequential condensation of three molecules of isopentenyl diphosphate (IPP) onto dimethylallyl diphosphate (DMAPP) to yield geranylgeranyl diphosphate (GGPP). Thereby, is a key enzyme for the biosynthesis of terpenenoids.
  Evidence for the pathway: experimental (PMID:32523588)
